Regulon: AdcR regulon
Organism: Streptococcus thermophilus CNRZ1066
Source: RegPrecise 3
Regulator type: Transcription factor
Regulation mode: repressor
Size: 4 genes in 2 operons
Method: comparative genomics reconstruction; positions are relative to the first gene's start codon
Biological process: Zinc homeostasis
Effector: Zinc ion, (Zn2+)
Regulator family: MarR
Regulator locus tag: str0185
Regulog: AdcR - Streptococcaceae

Regulated operons:
- adcR-adcC-adcB. Site: AATTAACTGGTTAAGT at -18 (score 5.9). Genes: adcR (str0185): Zinc homeostasis trancsriptional regulator AdcR, MarR family; adcC (str0186): Zinc ABC transporter, ATP-binding protein; adcB (str0187): Zinc ABC transporter, permease protein.
- adcA. Site: TATTAACTGGTTAAGT at -33 (score 5.5). Genes: adcA (str0860): Zinc ABC transporter, substrate-binding protein.
